Two Main Biosynthesis Pathways Involved in the Synthesis of the Floral Aroma of the Nacional Cocoa Variety
Two Main Biosynthesis Pathways Involved in the Synthesis of the Floral Aroma of the Nacional Cocoa Variety. Kelly Colonges, et al. Front Plant Sci. 2021;12:681979. PMC8498224, F6

Degradation pathway of L-phenylalanine adapted from Lapadatescu et al. (). The schema illustrates the different biosynthesis pathways of compounds belonging to the L-phenylalanine degradation pathway identified in cocoa. Compounds known to have a floral taste are noted in purple. Compounds known to have a fruity taste are noted in orange. Compounds known to have a spicy note are noted in dark red. The blue arrows represent the bridges between the L-phenylalanine degradation pathway and other biosynthetic pathways. The names of these other biosynthetic pathways are framed in blue. Black arrows represent the enzymatic actions. The names of the enzymes are indicated (when identified) around these arrows.
